Acetyl-CoA biosynthesis in Wigglesworthia glossinidia brevipalpis

Class: Metabolic intermediate biosynthesis

Sub-pathway: acetyl-CoA from acetate
Step 1 of 2: Acetate kinase, gene ackA (WIGBR1810), UniProt Q8D320, EC 2.7.2.1
  acetate + ATP = acetyl phosphate + ADP [RHEA:11352]
  Cofactors: Mg(2+), Mn(2+)
  Location: Cytoplasm
  Evidence for the pathway: by sequence model
